Protoporphyrin-IX biosynthesis in Ralstonia nicotianae (strain ATCC BAA-1114 / GMI1000) (Ralstonia solanacearum)

Class: Porphyrin-containing compound metabolism

Sub-pathway: 5-aminolevulinate from L-glutamyl-tRNA(Glu)
Step 1 of 2: Glutamyl-tRNA reductase, gene hemA (RSc2900), UniProt Q8XVD1, EC 1.2.1.70
  (S)-4-amino-5-oxopentanoate + tRNA(Glu) + NADP(+) = L-glutamyl-tRNA(Glu) + NADPH + H(+) [RHEA:12344]
  Evidence for the pathway: by sequence model
Step 2 of 2: Glutamate-1-semialdehyde 2,1-aminomutase, gene hemL (RSc0666), UniProt Q8Y1M4, EC 5.4.3.8
  (S)-4-amino-5-oxopentanoate = 5-aminolevulinate [RHEA:14265]
  Cofactors: pyridoxal 5'-phosphate
  Location: Cytoplasm
  Evidence for the pathway: by sequence model

Sub-pathway: coproporphyrinogen-III from 5-aminolevulinate
Step 2 of 4: Porphobilinogen deaminase, gene hemC (RSc2357), UniProt Q8XWW3, EC 2.5.1.61
  4 porphobilinogen + H2O = hydroxymethylbilane + 4 NH4(+) [RHEA:13185]
  Cofactors: dipyrromethane
  Function: Tetrapolymerization of the monopyrrole PBG into the hydroxymethylbilane pre-uroporphyrinogen in several discrete steps.
  Evidence for the pathway: by sequence model
Step 4 of 4: Uroporphyrinogen decarboxylase, gene hemE (RSc3303), UniProt Q8XU90, EC 4.1.1.37
  uroporphyrinogen III + 4 H(+) = coproporphyrinogen III + 4 CO2 [RHEA:19865]
  Location: Cytoplasm
  Evidence for the pathway: by sequence model

Sub-pathway: protoporphyrinogen-IX from coproporphyrinogen-III (O2 route)
Step 1 of 1: Oxygen-dependent coproporphyrinogen-III oxidase, gene hemF (RSc2192), UniProt Q8XXC3, EC 1.3.3.3
  coproporphyrinogen III + O2 + 2 H(+) = protoporphyrinogen IX + 2 CO2 + 2 H2O [RHEA:18257]
  Cofactors: a divalent metal cation
  Location: Cytoplasm
  Evidence for the pathway: by sequence model
